MNXR206683: reaction in the MetaNetX namespace

Reaction: acetyl-CoA + 3-oxo-10(S)-hydroxy-octadeca-6E,8E,12Z-trienoyl-CoA = 3,5-dioxo-12(S)-hydroxy-eicosa-8E,10E,14Z-trienoyl-CoA + CoA
Mass and charge balanced.
Compounds:
- acetyl-CoA (MNXM1104266; chebi:57288), C23H34N7O17P3S, charge -4, SMILES CC(=O)SCCNC(=O)CCNC(=O)[C@H](O)C(C)(C)COP(=O)([O-])OP(=O)([O-])OC[C@H]1O[C@@H](N2C=NC3=C2N=CN=C3N)[C@H](O)[C@@H]1OP(=O)([O-])[O-]
- 3-oxo-10(S)-hydroxy-octadeca-6E,8E,12Z-trienoyl-CoA (MNXM1560390; vmhM:CE5337), C39H58N7O19P3S, charge -4, SMILES CCCCC/C=C/C[C@H](O)/C=C/C=C/CCC(=O)CC(=O)SCCN=C([O-])CCN=C([O-])[C@@H](O)C(C)(C)COP(=O)(O)OP(=O)(O)OC[C@@H]1O[C@H](N2C=NC3=C(N)N=CN=C32)[C@@H](O)[C@H]1OP(=O)([O-])[O-]
- 3,5-dioxo-12(S)-hydroxy-eicosa-8E,10E,14Z-trienoyl-CoA (MNXM1560389; vmhM:CE5331), C41H60N7O20P3S, charge -4, SMILES CCCCC/C=C/C[C@@H](O)/C=C/C=C/CCC(=O)CC(=O)CC(=O)SCCN=C([O-])CCN=C([O-])[C@@H](O)C(C)(C)COP(=O)(O)OP(=O)(O)OC[C@@H]1O[C@H](N2C=NC3=C(N)N=CN=C32)[C@@H](O)[C@H]1OP(=O)([O-])[O-]
- CoA (MNXM727276; chebi:57287), C21H32N7O16P3S, charge -4, SMILES CC(C)(COP(=O)([O-])OP(=O)([O-])OC[C@H]1O[C@@H](N2C=NC3=C2N=CN=C3N)[C@H](O)[C@@H]1OP(=O)([O-])[O-])[C@@H](O)C(=O)NCCC(=O)NCCS

The same reaction in each source database:
- VMH RE3342M: Coenzyme A + 3,5-dioxo-12(S)-hydroxy-eicosa-8E,10E,14Z-trienoyl-CoA => Acetyl-CoA + 3-oxo-10(S)-hydroxy-octadeca-6E,8E,12Z-trienoyl-CoA
- VMH RE3342X: Coenzyme A + 3,5-dioxo-12(S)-hydroxy-eicosa-8E,10E,14Z-trienoyl-CoA => Acetyl-CoA + 3-oxo-10(S)-hydroxy-octadeca-6E,8E,12Z-trienoyl-CoA
